The Transport and Golgi Organization Protein 2 (TANGO) Family (TC 9.B.467)
============================================================

Transporter Classification Database family. Class 9: Incompletely Characterized Transport Systems; subclass 9.B: Putative transport proteins. 1 transport systems.

9.B.467.1.1  The Transport and Golgi Organization Protein 2, TANGO2 of 276 aas. It is an acyl-CoA binding protein, probably in the mitochondrial lumen (Lujan et al. 2025).
Example: TANGO2 of Homo sapiens
Substrates: acyl-CoA
Protein: TANGO2 (Q6ICL3) - Transport and Golgi organization protein 2 homolog - Homo sapiens (Human) - Cytoplasm